Pathway figure: Transcriptome profiling of sulfate deprivation responses in two agarophytes Gracilaria changii and Gracilaria salicornia (Rhodophyta)
Paper: Transcriptome profiling of sulfate deprivation responses in two agarophytes Gracilaria changii and Gracilaria salicornia (Rhodophyta). Wei-Kang Lee, et al. Sci Rep. 2017;7:46563. PMC5402284, F6
Automatic matches of the figure's words to Homo sapiens gene names (unchecked): GPI, MPI, GALT, GTS, STS, PTS, GC

Caption: The putative agar biosynthetic pathway was modified from Lee et al. Each square and round box represents an unigene from G. changii (GC) and G. salicornia (GS), respectively. Yellow and white rectangles indicate transcripts that are found to be present or absent in the transcriptomes of both Gracilaria species, respectively, whereas grey rectangle indicates transcripts that are present in G. changii only. Dotted lines indicate enzymatic reaction encoded by unknown gene(s) from a gene family. All expression values are based on the biological averaging of pooled samples from three individual plants. FBPA, fructose-1,6-bisphosphate aldolase; FBA, fructose-1,6- bisphosphatase; GALT, galactose-1-phosphate uridylyltransferase; GME, GDP-mannose-3′,5′-epimerase; GMP, GDP-mannose pyrophosphorylase; GPI; glucose-6-phosphate isomerase; GTs, glycosyltransferases; MPI; mannose-6-phosphate isomerase; MTs, methyltransferases; PFK, phosphofructokinase; PGM, phosphoglucomutase; PMM, phosphomannose mutase; PTs, pyruvyltransferases; STs, sulfotransferases; UGP, UTP-glucose-1-phosphate uridylyltransferase.
